One subsystem of papla-GEM, a genome-scale metabolic model of Papiliotrema laurentii: 12 reactions and 19 genes.

reaction | equation | compartment | EC | gene rule | PMID
ATPase, cytosolic | ATP [cytoplasm] + H2O [cytoplasm] → ADP [cytoplasm] + H+ [extracellular] + phosphate [cytoplasm] | several | 3.6.1.5, 3.6.3.6 | PAPLA_05894 | -
Heme O synthase | farnesyl diphosphate + ferroheme b + H2O → diphosphate + heme o | mitochondrion | 2.5.1.- | PAPLA_04291 | -
inorganic diphosphatase | diphosphate + H2O → H+ + 2 phosphate | cytoplasm | 3.6.1.1 | PAPLA_05169 | -
inorganic diphosphatase | diphosphate + H2O → H+ + 2 phosphate | mitochondrion | 3.6.1.1 | PAPLA_05169 | -
ATP synthase | ADP [mitochondrion] + 3 H+ [cytoplasm] + phosphate [mitochondrion] → ATP [mitochondrion] + 2 H+ [mitochondrion] + H2O [mitochondrion] | several | 3.6.3.14 | - | -
V-ATPase, Golgi | ATP [cytoplasm] + H+ [cytoplasm] + H2O [cytoplasm] → ADP [cytoplasm] + 2 H+ [Golgi] + phosphate [cytoplasm] | several | 3.1.-.-, 3.6.3.14 | - | -
V-ATPase, vacuole | ATP [cytoplasm] + H+ [cytoplasm] + H2O [cytoplasm] → ADP [cytoplasm] + 2 H+ [vacuole] + phosphate [cytoplasm] | several | 3.1.-.-, 3.6.3.14 | - | -
succinate dehydrogenase (ubiquinone-6) | succinate + ubiquinone-6 ⇌ fumarate + ubiquinol-6 | mitochondrion | 1.3.5.1 | PAPLA_03645 and PAPLA_01100 and PAPLA_04500 and PAPLA_04984 | -
acetyl-CoA ACP transacylase | acetyl-CoA + ACP1 ⇌ acetyl-ACP + CoA | mitochondrion | - | PAPLA_03341 | -
NADH dehydrogenase (complex I) | 5 H+ [mitochondrion] + NADH [mitochondrion] + ubiquinone-6 [mitochondrion] → 4 H+ [cytoplasm] + NAD [mitochondrion] + ubiquinol-6 [mitochondrion] | several | 1.6.5.3 | PAPLA_03314 and PAPLA_01981 and PAPLA_00197 | -
ubiquinol:ferricytochrome c reductase | 2 ferricytochrome c [mitochondrion] + 1.266 H+ [mitochondrion] + ubiquinol-6 [mitochondrion] → 2 ferrocytochrome c [mitochondrion] + 2.532 H+ [cytoplasm] + ubiquinone-6 [mitochondrion] | several | 1.10.2.2 | - | -
ferrocytochrome-c:oxygen oxidoreductase | ferrocytochrome c [mitochondrion] + 1.266 H+ [mitochondrion] + 0.25 oxygen [mitochondrion] → ferricytochrome c [mitochondrion] + 0.633 H+ [cytoplasm] + 0.5 H2O [mitochondrion] | several | 1.9.3.1 | COX1 and COX2 and COX3 and PAPLA_05450 and PAPLA_04298 and PAPLA_00749 and PAPLA_03809 and PAPLA_05941 | -

Genes: PAPLA_05894, PAPLA_04291, PAPLA_05169, COX1, COX2, COX3, PAPLA_05450, PAPLA_04298, PAPLA_00749, PAPLA_03809, PAPLA_05941, PAPLA_03645, PAPLA_01100, PAPLA_04500, PAPLA_04984, PAPLA_03341, PAPLA_03314, PAPLA_01981, PAPLA_00197

Subsystem: Oxidative phosphorylation